Curated chemical-gene interactions, Comparative Toxicogenomics Database
Organism: Homo sapiens

The compound affects the activity of protein:
- GLRA1 (PMID 32702364)

Interactions in context:
- the compound affects the reaction [Glycine results in increased activity of GLRA1 protein] (PMID 32702364)

Effects on cell and tissue processes:
- the compound affects cellular metabolic process, in HEK293 Cells (PMID 32702364)

Compound: 7alpha,8beta-dihydroxydeepoxysarcophine (MeSH C000588503)
